Relations of Homo sapiens DYRK4 in HumanCyc, through Pathway Commons
Pathway Commons derived these pairs by rule from the database's reactions. Any PMIDs belong to those reactions, and may not test the pair.

DYRK4 catalyses a step that follows the step catalysed by OGA [PMID 11788610].
DYRK4 controls consumption of Protein serine.